Relations of Homo sapiens HMGA1P2 in Comparative Toxicogenomics Database, through Pathway Commons

HMGA1P2 is affected by methylparaben [PMID 31745603].